A drug group

## Class
  Anti-inflammatory
  DG01955  Corticosteroid
  DG02068  Glucocorticoid
  Metabolizing enzyme substrate
  DG01633  CYP3A/CYP3A4 substrate
  DG02913  CYP3A4 substrate

The drug group described above: Flunisolide
KEGG drug group DG01040

## Members
  C07005  Flunisolide
  D00324  Flunisolide (JAN/USP)  <US>
  D04214  Flunisolide acetate (USAN)

## Comment
  ATC code: R01AD04 R03BA03
